Alterations and Potential Roles of MCMs in Breast Cancer
The Alterations and Potential Roles of MCMs in Breast Cancer. Xinyu Liu, et al. J Oncol. 2021;2021:7928937. PMC8407980, F9

Visualization genes on p53 pathway map.

Automatic matches of the figure's words to Homo sapiens gene names (unchecked): ATM, ATR, GAL, DES, PTEN
Automatic matches of the figure's words to Mus musculus gene names (unchecked): Atm, Atr, Tag, Gal, Des, Pten, Od, Pat
